Organism: Mus musculus
Source: TRRUST v2
Content: regulatory links found by sentence-based text mining and checked by hand

Activated targets (2):
- Gsc (goosecoid homeobox): PMID 19711456, 22164283
- Pdgfra (platelet derived growth factor receptor, alpha polypeptide): PMID 22164283, 22265737

Targets, direction not stated (1):
- Kdr (kinase insert domain protein receptor): PMID 22265737

Transcription factor: Mixl1 (Mix paired-like homeobox)
